squalestatin 1
Rattus norvegicus, Comparative Toxicogenomics Database, MeSH C075117

Squalestatin 1 results in decreased expression of mRNA:
- Acly, Acnat1, Acnat2, Adamdec1, Aif1, Aldh1a3, Aldoart2, Angptl3, Arg2, Arhgap11a, Arrdc3, Art4, Aunip, Bard1, Bhlha15, Bmal2, Bmper, Bub1b, C1qtnf6, C5ar1, Ccl12, Ccl6, Ccna2, Ccnb1, Ccnb2, Ccne2, CD209, Cd48, Cd7, Cdc27, Cdc6, Cdca7l, Cdk1, Cebpd, Ces1e, Cip2a, Cxcl1, Cxcl2, Cyp1b1, Cyp2c23, Depdc1b, Derl3, Dtl, Epb41l3, Ephx4, Esco2, Evi2a, Sack1d, Fbn1, Fbxo5, Fgf13, Flacc1, Fmo3, Folr2, Gck, Gcnt2, Gdf10, Gdf2, Hamp, Hrg, Il1b, Il33, Iqgap3, Itgb6, Kif18b, Kif20a, Kif20b, Kif23, Kif2c, Kitlg, Kntc1, Lgi2, Lpar1, Lpin1, Lpl, Lrat, Ltbp2, Ly86, Mastl, Melk, Mis18a, Mss51, Ndc80, Neil3, Nnmt, Nr0b2, Nusap1, Olr1, Orc1, P2ry10b, Pbk, Pclaf, Pemt, Pla2r1, Plekhs1, Plk1, Plppr1, Pole2, Prc1, Ptprn, Racgap1, Rad54l, Reep1, Rgma, Rgs16, S100a4, Sapcd2, Sfrp1, Sgo1, Shcbp1, Ska1, Slc10a1, Slc15a3, Slc2a4, Slc9b2, Slco1a5, Slco1a6, Smim3, Spag5, St8sia3, Sult1a1, Sult2a1, Tent5c, Thbd, Thrsp, Tmem119, Tmem164, Tnf, Tnfsf18, Tnnt2, Top2a, Ube2c, Uhrf1, Zc3h12a (PMID 27225895)
- Cyp7b1 (PMID 12029625)

Squalestatin 1 results in increased expression of mRNA:
- Abcd3, Acaa1b, Acaa2, Acat1, Acot1, Acot2, Acot3, Acot4, Acot5, Acox1, Acsf2, Acsl1, Acta1, Adh7, Akr1c3, Aldh1a1, Ampd3, Ank2, Anks6, Atp6v0d2, Cd28, Cds1, Cers6, Cesl1, Clca2, Clcn6, Clspn, Clstn3, Cpt1b, Cpt2, Crat, Creb3l3, Crp, Csmd1, Cxcl9, Cyp1a2, Cyp2b21, Cyp2j4, Cyp3a23-3a1, Cyp4a1, Cyp4a2, Cyp4a3, Cyp51, Decr1, Dnase2b, Dpysl2, Ech1, Ehhadh, Enpp5, Entpd2, Ephx2, Fabp1, Fabp5, Far1, Fbp2, Gldc, Gstk1, Hadh, Hadha, Hmgcr, Hmgcs1, Hsd17b7, Hsdl2, Idi1, Irx2, Klb, Krt23, Lgals4, Lrmda, Lss, Ltb, Mapt, Meiob, Mgll, Miox, Mlycd, Mme, Mvd, Mybl2, Nfe2, Nsdhl, Pcsk9, Pctp, Pdk4, Pex11a, Pmvk, Pnpla7, Por, Rdh11, Retsat, Rnf186, Rragd, S100g, Sat2, Scd, Sema3b, Shisa4, Slc13a3, Slc17a1, Slc17a3, Slc22a5, Slc23a1, Slc25a20, Slc25a34, Slc25a42, Slc34a2, Slco4a1, Srd5a2, Stard4, Sult1c2, Tex12, Tlcd4, Tm7sf2, Tmem139, Tspan13, Ucp2, Ugt2b1, Vnn1 (PMID 27225895)

Squalestatin 1 affects the expression of mRNA:
- Agt, Axin2, Cd40, Cnn1, F13a1, Hadhb, Prnd, Slc16a5, Uroc1 (PMID 27225895)

Squalestatin 1 results in decreased activity of protein:
- Cyp7b1 (PMID 12029625)

Squalestatin 1 results in increased activity of protein:
- Rhoa (PMID 20578043)

Effects on cell and tissue processes:
- squalestatin 1 results in decreased oligodendrocyte differentiation, in Oligodendroglia, Stem Cells, Cells, Cultured (PMID 20578043)
